MNXR192694: thymine,FMNH2:oxygen oxidoreductase (thymine hydroxylating, ring-opening)

Reaction: NADH + FMNH2 + thymine + 2 H(+) + O2 = FMN + (Z)-2-methylureidoacrylate + NAD(+) + H2O
Mass and charge balanced.
Compounds:
- NADH (MNXM10; chebi:57945), C21H27N7O14P2, charge -2, SMILES NC(=O)C1=CN([C@@H]2O[C@H](COP(=O)([O-])OP(=O)([O-])OC[C@H]3O[C@@H](N4C=NC5=C4N=CN=C5N)[C@H](O)[C@@H]3O)[C@@H](O)[C@H]2O)C=CC1
- FMNH2 (MNXM1107623; chebi:57618), C17H21N4O9P, charge -2, SMILES CC1=C(C)C=C2C(=C1)NC1=C(NC(=O)NC1=O)N2C[C@H](O)[C@H](O)[C@H](O)COP(=O)([O-])[O-]
- thymine (MNXM1369302; chebi:17821), C5H6N2O2, charge 0, SMILES CC1=CNC(=O)NC1=O
- H(+) (MNXM1; mnx:PROTON), H, charge 1, SMILES [H+]
- O2 (MNXM735438; chebi:15379), O2, charge 0, SMILES O=O
- FMN (MNXM1364147; chebi:17621), C17H21N4O9P, charge 0, SMILES CC1=C(C)C=C2C(=C1)N=C1C(=O)NC(=O)N=C1N2C[C@H](O)[C@H](O)[C@H](O)COP(=O)(O)O
- (Z)-2-methylureidoacrylate (MNXM747354; chebi:143783), C5H7N2O3, charge -1, SMILES C/C(=C/NC(N)=O)C(=O)[O-]
- NAD(+) (MNXM8; chebi:57540), C21H26N7O14P2, charge -1, SMILES NC(=O)C1=CC=C[N+]([C@@H]2O[C@H](COP(=O)([O-])OP(=O)([O-])OC[C@H]3O[C@@H](N4C=NC5=C4N=CN=C5N)[C@H](O)[C@@H]3O)[C@@H](O)[C@H]2O)=C1
- H2O (WATER; mnx:WATER), H2O, charge 0, SMILES [H]O[H]
EC numbers: 1.14.99.46 (pyrimidine monooxygenase)

The same reaction in each source database:
- KEGG R12546 (thymine,FMNH2:oxygen oxidoreductase (thymine hydroxylating, ring-opening)): Thymine + Reduced FMN + Oxygen + NADH <=> Methylureidoacrylate + H2O + FMN + NAD+ + H+
